Causal activity model. Organism: Saccharomyces cerevisiae S288C.

1. activity of VPS13 [PMID 32690699]
   is causally upstream of or within step 2 (reticulophagy) [PMID 32690699]
2. reticulophagy
   occurs in: vacuolar membrane [PMID 32690699]
   part of: response to starvation [PMID 32690699]

Gene products: VPS13

Model: enabled by VPS13 Scer